DuP 697
Rattus norvegicus, Comparative Toxicogenomics Database, MeSH C064874

Interactions in context:
- [DuP 697 results in decreased expression of PTGS2] inhibits the reaction [lipopolysaccharide, Escherichia coli O111 B4 results in increased abundance of Dinoprostone] (PMID 19397918)
